MUTYH: pathway-derived functional interactions
Reactome functional interaction network. Organism: Homo sapiens.

MUTYH is functionally linked, without direction, to [shared input] APEX1.